FBXL14
Organism: Homo sapiens
Identifier: Q8N1E6
Protein name: F-box/LRR-repeat protein 14

Regulation collected from pathway and interaction resources:
- FOXP3 (Forkhead box protein P3) regulates transcription of FBXL14 [HTRIdb; PMID 20554955]
- Binding partners, no direction known: SKP1 [HINT, HuRI, IntAct; PMID 33961781, 32296183]; SNAI1 [BioGRID, HINT; PMID 29601127, 19955572, 25203322]

Intercellular roles and location: intracellular